Hepatitis C Virus NS2 Protein Triggers Endoplasmic Reticulum Stress and Suppresses its Own Viral Replication
Hepatitis C Virus NS2 Protein Triggers Endoplasmic Reticulum Stress and Suppresses its Own Viral Replication. Annette von dem Bussche, et al. J Hepatol. ;53(5):797-804. PMC3077220, F1

Molecular chaperone GRP78 is normally bound to the three stress sensors: PERK, IRE1, and ATF6. Its dissociation during ER stress triggers dimerization or cleavage of the sensors, which unleashes a cascade of molecular signaling events as indicated by solid arrows. Dashed arrows indicate potential cross talks between different pathways. The components analyzed in the present study are shown in boldface.

Possible Homo sapiens genes, matched automatically to the figure's text: ATF6, XBP1, EIF2A
